OptFlux repository model iLB1027: Purine and Pyrimidine Biosynthesis
Organism: an organism that the file does not name
8 reactions and 9 genes.
The model file names no subsystems; reactions are grouped by the subsystem or pathway that their identifiers have in BiGG, VMH, KEGG or MetaCyc, so a group may be only a fragment of its pathway.

- Carbamoyl phosphate + L-Aspartate → N-Carbamoyl-L-aspartate + H+ + Phosphate in the cytoplasm. Aspartate carbamoyltransferase (EC 2.1.3.2), encoded by G_309460.
- IMP + GTP + L-Aspartate → 2 H+ + Phosphate + GDP + N6-(1,2-Dicarboxyethyl)-AMP in the cytoplasm. Adenylosuccinate synthase (EC 6.3.4.4), encoded by G_309797.
- NAD+ + IMP + H2O → H+ + NADH + Xanthosine 5'-phosphate in the cytoplasm. IMP dehydrogenase (EC 1.1.1.205), encoded by G_309068.
- ATP + Xanthosine 5'-phosphate + NH4+ → 2 H+ + GMP + AMP + Diphosphate in the cytoplasm. GMP synthase (EC 6.3.5.2), encoded by G_304055.
- H+ + Orotidine 5'-phosphate ⇌ CO2 + UMP in the cytoplasm. Orotidine-5"-phosphate decarboxylase (EC 4.1.1.23), encoded by G_311838.
- 5-Amino-1-(5-phospho-D-ribosyl)imidazole-4-carboxylate + ATP + L-Aspartate → ADP + H+ + (S)-2-[5-Amino-1-(5-phospho-D-ribosyl)imidazole-4-carboxamido]succinate + Phosphate in the cytoplasm. Phosphoribosylaminoimidazolesuccinocarboxamide synthase (EC 6.3.3.1), encoded by G_305401.
- Uracil + alpha-D-Ribose 5-phosphate ⇌ Pseudouridine 5'-phosphate + H2O in the cytoplasm. Pseudouridylate synthetase, encoded by G_303893 or G_301835.
- ATP + L-Glutamine + 5'-Phosphoribosyl-N-formylglycinamide + H2O → ADP + H+ + Phosphate + 2-(Formamido)-N1-(5'-phosphoribosyl)acetamidine + L-Glutamate in the cytoplasm. Phosphoribosylformylglycinamidine synthase (EC 6.3.5.3), encoded by G_300908.